Caption: Model of the ethylene signaling pathway in Arabidopsis thaliana.The copper chaperone RAN1 transports copper ions (Cu+) to ETR1, enabling proper receptor biogenesis and high‐affinity ethylene binding (Dluhosch et al., 2025). In the absence of ethylene, ETR1 and other receptors activate CTR1, which phosphorylates the integral membrane protein EIN2 at its C‐terminal domain. Phosphorylated EIN2 is subsequently ubiquitinated and degraded. In the presence of ethylene, the hormone binds to the Cu+‐coordinated sensor domain of the receptors, causing CTR1 inactivation or sequestration. This results in reduced EIN2 phosphorylation, stabilization of the protein, and proteolytic cleavage by an unidentified protease. The released EIN2‐C fragment translocates into the nucleus, where it enhances EIN3/EIL1 transcriptional activity via interaction with ENAP1. Alternatively, ETR1 transfers a phosphoryl group from its histidine (DHp domain) to its RD, and subsequently to AHPs and ARRs, driving further transcriptional changes. The protein structures were predicted using AlphaFold3 (Jumper et al., 2021)
Paper: Integrative approaches for the structure‐based functional understanding of the ethylene response in plants. Lisa Sophie Kersten, et al. Plant J. 2026 Mar 24;125(6). PMC13012798, F1
Pathway figure: The ethylene signaling pathway in Arabidopsis thaliana
